Text mining of the figure suggests these Homo sapiens genes: RELA, IKBKG, NFKB2, REL, IKBKB, RELB, TLR4, CHUK, FUT1, NFKB1, NFKBIA

Caption: Toll-like receptor 4 (TLR4)-NFκB signaling pathway. The secretion of damage-associated-molecular-patterns (DAMPs) and pathogen-associated-molecular-patterns (PAMPs) from injured hepatocytes and bacterial translocation due to chronic liver injury stimulates inflammatory processes through a TLR4-NFκB mechanism predominantly on Kupffer cells. TLR4 stimulation activates the canonical NFκB signaling pathway: the subunit IκB is phosphorylated by the NEMO-complex liberating the p50–p65 NFκB dimer. Then, the NFκB dimer is translocated to the nucleus where it binds to RNA response elements to promote the transcription of pro-inflammatory cytokines, chemokines, reactive oxygen species, and reactive nitrogen species contributing to global liver injury.
Paper: How to Face Chronic Liver Disease: The Sinusoidal Perspective. Anabel Fernández-Iglesias, et al. Front Med (Lausanne). 2017;4:7. PMC5300981, Figure 6
Pathway figure: Toll-like receptor 4 (TLR4)-NFKB signaling pathway
